Organism: Homo sapiens

Regulation collected from pathway and interaction resources:
- CREB1 (Cyclic AMP-responsive element-binding protein 1) activates [this gene product] [SPIKE; PMID 20864035]
- Signalling regulators without a cited paper, each inhibits [this gene product]: MAPK1, MAPK3, SRC [Wang]
- BARX2 (Homeobox protein BarH-like 2) induces transcription of [this gene product] [GOA; PMID 14744868]
- Small molecules without a cited paper, each acts on [this gene product]: 57379345 [CancerDrugsDB]
- Binding partners, no direction known: APP [HINT, InnateDB; PMID 21244100, 21832049]; MAPK8IP2 [HINT, HPRD; PMID 33961781, 11378392]

Intercellular roles and location: ecm, intracellular, ligand, secreted

Target: FGF12
Identifier: P61328
Protein name: Fibroblast growth factor 12